Organism: Mus musculus
Source: TRRUST v2
Content: regulatory links found by sentence-based text mining and checked by hand

Activated targets (1):
- Edem1 (ER degradation enhancer, mannosidase alpha-like 1): PMID 15938716

Transcription factor: Creb3l4 (cAMP responsive element binding protein 3-like 4)
